Text mining of the figure suggests these Homo sapiens genes: AGRP, ACY1, MTOR

Caption: Changes in AMPK activity may act through the acetyl CoA carboxylase (ACC)–malonyl CoA–CPT1 pathway to regulate food intake and other metabolic processes. Other pathways downstream of AMPK, including possibly mTOR (), also mediate the effects of AMPK on energy balance and glucose homeostasis. An arrow represents stimulation, whereas a crossbar means inhibition.
Paper: AMPK integrates nutrient and hormonal signals to regulate food intake and energy balance through effects in the hypothalamus and peripheral tissues. Bingzhong Xue, et al. J Physiol. 2006 Jul 1;574(Pt 1):73-83. PMC1817809, F1
Pathway figure: AMPK integrates nutrient and hormonal signals to regulate food intake and energy balance through effects in the hypothalamus and peripheral tissues.
